Dexamethasone (part 17 of 41)
Homo sapiens, Comparative Toxicogenomics Database, MeSH D003907

- [INS protein co-treated with Dexamethasone co-treated with 1-Methyl-3-isobutylxanthine co-treated with Indomethacin co-treated with bisphenol S] results in increased expression of IL1B mRNA (PMID 28628672)
- Resveratrol inhibits the reaction [IL1B protein inhibits the reaction [[TGFB3 protein co-treated with Ascorbic Acid co-treated with Dexamethasone] results in increased expression of SOX9 mRNA]] (PMID 26526931)
- [Rosiglitazone co-treated with TF protein co-treated with INS protein co-treated with Dexamethasone co-treated with 1-Methyl-3-isobutylxanthine co-treated with Hydrocortisone co-treated with Triiodothyronine] results in increased expression of IL1B mRNA (PMID 33476690)
- Rosmarinic Acid inhibits the reaction [[Rosiglitazone co-treated with TF protein co-treated with INS protein co-treated with Dexamethasone co-treated with 1-Methyl-3-isobutylxanthine co-treated with Hydrocortisone co-treated with Triiodothyronine] results in increased expression of IL1B mRNA] (PMID 33476690)
- [INS protein co-treated with Dexamethasone co-treated with 1-Methyl-3-isobutylxanthine co-treated with Indomethacin co-treated with bisphenol F] results in increased expression of IL1R1 mRNA (PMID 28628672)
- [Mustard Gas results in increased alkylation of Dexamethasone] which results in increased expression of IL1R2 mRNA (PMID 31515601)
- [INS protein co-treated with Dexamethasone co-treated with 1-Methyl-3-isobutylxanthine co-treated with Indomethacin co-treated with bisphenol F] results in increased expression of IL1RAP mRNA (PMID 28628672)
- [INS protein co-treated with Dexamethasone co-treated with 1-Methyl-3-isobutylxanthine co-treated with Indomethacin co-treated with bisphenol S] results in increased expression of IL1RAP mRNA (PMID 28628672)
- [INS protein co-treated with Dexamethasone co-treated with 1-Methyl-3-isobutylxanthine co-treated with Indomethacin] results in increased expression of IL1RL1 mRNA (PMID 28628672)
- Dexamethasone inhibits the reaction [Lipopolysaccharides results in increased expression of IL1RN protein] (PMID 27568862)
- [Dexamethasone co-treated with Ionomycin co-treated with Tetradecanoylphorbol Acetate] results in decreased expression of IL2 mRNA (PMID 29594315)
- Dexamethasone inhibits the reaction [Tetradecanoylphorbol Acetate results in increased expression of IL2 mRNA] (PMID 24603311)
- IL2 protein inhibits the reaction [Dexamethasone results in decreased expression of IL2RA protein] (PMID 8206753)
- IL2 protein inhibits the reaction [Dexamethasone results in decreased expression of IL2RB protein] (PMID 8206753)
- [IL4 protein co-treated with IL2 protein] results in decreased susceptibility to Dexamethasone (PMID 22205926)
- [Dexamethasone co-treated with 8-Bromo Cyclic Adenosine Monophosphate co-treated with 1-Methyl-3-isobutylxanthine] results in decreased expression of IL32 mRNA (PMID 16997883)
- Dexamethasone inhibits the reaction [IL5 protein results in decreased expression of IL5RA protein] (PMID 14739603)
- Dexamethasone results in decreased stability of and results in decreased expression of IL5 mRNA (PMID 12871219)
- [pranlukast co-treated with Dexamethasone] results in decreased secretion of IL5 protein (PMID 15650315)
- TSC22D3 protein affects the reaction [Dexamethasone results in decreased expression of IL5 mRNA] (PMID 16243713)
- Bortezomib inhibits the reaction [IL6 protein results in decreased susceptibility to Dexamethasone] (PMID 23063726)
- [Dexamethasone co-treated with 8-Bromo Cyclic Adenosine Monophosphate co-treated with 1-Methyl-3-isobutylxanthine] results in decreased expression of IL6 mRNA (PMID 16997883)
- [Dexamethasone co-treated with Albuterol] inhibits the reaction [Lipopolysaccharides results in increased secretion of IL6 protein] (PMID 20388727)
- [Dexamethasone co-treated with Bortezomib] inhibits the reaction [IL6 protein results in increased expression of SOD2 mRNA] (PMID 23063726)
- [Dexamethasone co-treated with Bortezomib] results in decreased expression of IL6 mRNA (PMID 23063726)
- [Dexamethasone co-treated with Bortezomib] results in decreased secretion of IL6 protein (PMID 23063726)
- [Dexamethasone co-treated with IL6 protein] results in decreased susceptibility to Carbon Tetrachloride (PMID 2326272)
- [Dexamethasone co-treated with Sirolimus] inhibits the reaction [IL6 protein results in increased phosphorylation of RPS6KB1 protein] (PMID 15070696)
- [Dexamethasone co-treated with Sirolimus] results in decreased activity of IL6 protein (PMID 15070696)
- Dexamethasone inhibits the reaction [Derp2 allergen, Dermatophagoides pteronyssinus results in increased expression of IL6 mRNA] (PMID 30623574)
- Dexamethasone inhibits the reaction [Endotoxins results in increased expression of IL6 protein] (PMID 7496871)
- Dexamethasone inhibits the reaction [lipopolysaccharide, E. coli O26-B6 results in increased secretion of IL6 protein] (PMID 23704983)
- Dexamethasone inhibits the reaction [lipopolysaccharide, Escherichia coli O111 B4 results in increased expression of IL6 protein] (PMID 30924981)
- Dexamethasone inhibits the reaction [Lipopolysaccharides results in increased expression of and results in increased secretion of IL6 protein] (PMID 8727677)
- Dexamethasone inhibits the reaction [Lipopolysaccharides results in increased expression of IL6 mRNA] (PMID 20388727)
- Dexamethasone inhibits the reaction [Lipopolysaccharides results in increased expression of IL6 protein] (PMID 27568862)
- Dexamethasone inhibits the reaction [Lipopolysaccharides results in increased secretion of IL6 protein] (PMID 20388727, 27568862)
- Dexamethasone inhibits the reaction [[Tetradecanoylphorbol Acetate co-treated with Calcimycin] results in increased expression of IL6 protein] (PMID 24131540)
- Dexamethasone inhibits the reaction [Tetradecanoylphorbol Acetate results in increased expression of IL6 mRNA] (PMID 30696844)
- Dexamethasone inhibits the reaction [TNF protein results in increased expression of IL6 mRNA] (PMID 16243974, 21420233)
- Dexamethasone inhibits the reaction [TNF protein results in increased secretion of IL6 protein] (PMID 10496964, 21420233)
- IL6 gene polymorphism results in increased susceptibility to Dexamethasone (PMID 20400291)
- IL6 protein results in decreased susceptibility to Dexamethasone (PMID 12855565, 22471522, 23063726)
- [INS protein co-treated with Dexamethasone co-treated with 1-Methyl-3-isobutylxanthine co-treated with Indomethacin] results in decreased expression of IL6 mRNA (PMID 28628672)
- Mifepristone inhibits the reaction [Dexamethasone results in decreased expression of IL6 mRNA] (PMID 32619553)
- mineral acids, trace elements, water, drug combination inhibits the reaction [Dexamethasone inhibits the reaction [Lipopolysaccharides results in increased expression of and results in increased secretion of IL6 protein]] (PMID 8727677)
- NR3C1 protein promotes the reaction [Dexamethasone inhibits the reaction [TNF protein results in increased expression of IL6 mRNA]] (PMID 16243974)
- Dexamethasone inhibits the reaction [Lipopolysaccharides results in increased expression of IL7 protein] (PMID 27568862)
- [INS protein co-treated with Dexamethasone co-treated with 1-Methyl-3-isobutylxanthine co-treated with Indomethacin co-treated with bisphenol A] results in decreased expression of ILDR1 mRNA (PMID 28628672)
- [INS protein co-treated with Dexamethasone co-treated with 1-Methyl-3-isobutylxanthine co-treated with Indomethacin co-treated with bisphenol S] results in decreased expression of ILDR1 mRNA (PMID 28628672)
- [INS protein co-treated with Dexamethasone co-treated with 1-Methyl-3-isobutylxanthine co-treated with Indomethacin co-treated with bisphenol F] results in decreased expression of ILF3 mRNA (PMID 28628672)
- [INS protein co-treated with Dexamethasone co-treated with 1-Methyl-3-isobutylxanthine co-treated with Indomethacin co-treated with bisphenol S] results in decreased expression of ILF3 mRNA (PMID 28628672)
- [INS protein co-treated with Dexamethasone co-treated with 1-Methyl-3-isobutylxanthine co-treated with Indomethacin co-treated with bisphenol F] results in increased expression of ILK mRNA (PMID 28628672)
- [INS protein co-treated with Dexamethasone co-treated with 1-Methyl-3-isobutylxanthine co-treated with Indomethacin co-treated with bisphenol F] results in decreased expression of IMMT mRNA (PMID 28628672)
- [INS protein co-treated with Dexamethasone co-treated with 1-Methyl-3-isobutylxanthine co-treated with Indomethacin co-treated with bisphenol S] results in decreased expression of IMPDH1 mRNA (PMID 28628672)
- [INS protein co-treated with Dexamethasone co-treated with 1-Methyl-3-isobutylxanthine co-treated with Indomethacin co-treated with bisphenol F] results in increased expression of INA mRNA (PMID 28628672)
- [INS protein co-treated with Dexamethasone co-treated with 1-Methyl-3-isobutylxanthine co-treated with Indomethacin co-treated with bisphenol A] results in decreased expression of INF2 mRNA (PMID 28628672)
- [INS protein co-treated with Dexamethasone co-treated with 1-Methyl-3-isobutylxanthine co-treated with Indomethacin co-treated with bisphenol F] results in decreased expression of INF2 mRNA (PMID 28628672)
- [INS protein co-treated with Dexamethasone co-treated with 1-Methyl-3-isobutylxanthine co-treated with Indomethacin co-treated with bisphenol F] results in increased expression of INF2 mRNA (PMID 28628672)
- [INS protein co-treated with Dexamethasone co-treated with 1-Methyl-3-isobutylxanthine co-treated with Indomethacin co-treated with bisphenol S] results in decreased expression of INF2 mRNA (PMID 28628672)
- [INS protein co-treated with Dexamethasone co-treated with 1-Methyl-3-isobutylxanthine co-treated with Indomethacin co-treated with bisphenol A] results in increased expression of ING2 mRNA (PMID 28628672)
- [INS protein co-treated with Dexamethasone co-treated with 1-Methyl-3-isobutylxanthine co-treated with Indomethacin co-treated with bisphenol A] results in decreased expression of ING5 mRNA (PMID 28628672)
- [INS protein co-treated with Dexamethasone co-treated with 1-Methyl-3-isobutylxanthine co-treated with Indomethacin co-treated with bisphenol S] results in decreased expression of ING5 mRNA (PMID 28628672)
- [INS protein co-treated with Dexamethasone co-treated with 1-Methyl-3-isobutylxanthine co-treated with Indomethacin] results in decreased expression of INHBA mRNA (PMID 28628672)
- [INS protein co-treated with Dexamethasone co-treated with 1-Methyl-3-isobutylxanthine co-treated with Indomethacin co-treated with bisphenol A] results in increased expression of INHBB mRNA (PMID 28628672)
- [INS protein co-treated with Dexamethasone co-treated with 1-Methyl-3-isobutylxanthine co-treated with Indomethacin co-treated with bisphenol F] results in increased expression of INHBB mRNA (PMID 28628672)
- [INS protein co-treated with Dexamethasone co-treated with 1-Methyl-3-isobutylxanthine co-treated with Indomethacin co-treated with bisphenol S] results in increased expression of INHBB mRNA (PMID 28628672)
- [INS protein co-treated with Dexamethasone co-treated with 1-Methyl-3-isobutylxanthine co-treated with Indomethacin] results in increased expression of INHBB mRNA (PMID 28628672)
- [INS protein co-treated with Dexamethasone co-treated with 1-Methyl-3-isobutylxanthine co-treated with Indomethacin co-treated with bisphenol A] results in decreased expression of INHBC mRNA (PMID 28628672)
- [INS protein co-treated with Dexamethasone co-treated with 1-Methyl-3-isobutylxanthine co-treated with Indomethacin co-treated with bisphenol F] results in decreased expression of INO80 mRNA (PMID 28628672)
- [INS protein co-treated with Dexamethasone co-treated with 1-Methyl-3-isobutylxanthine co-treated with Indomethacin co-treated with bisphenol A] results in increased expression of INO80C mRNA (PMID 28628672)
- [INS protein co-treated with Dexamethasone co-treated with 1-Methyl-3-isobutylxanthine co-treated with Indomethacin co-treated with bisphenol F] results in decreased expression of INPPL1 mRNA (PMID 28628672)
- [1-Methyl-3-isobutylxanthine co-treated with Dexamethasone co-treated with INS protein] inhibits the reaction [TGFB1 protein results in decreased expression of SIRT1 protein] (PMID 26435214)
- [1-Methyl-3-isobutylxanthine co-treated with Dexamethasone co-treated with INS protein] inhibits the reaction [TGFB1 protein results in increased expression of NLRC5 mRNA] (PMID 26806094)
- [1-Methyl-3-isobutylxanthine co-treated with Dexamethasone co-treated with INS protein] inhibits the reaction [TGFB1 protein results in increased expression of NLRC5 protein] (PMID 26806094)
- [1-Methyl-3-isobutylxanthine co-treated with Dexamethasone co-treated with INS protein] inhibits the reaction [TGFB1 protein results in increased phosphorylation of NFKBIA protein] (PMID 26806094)
- [1-Methyl-3-isobutylxanthine co-treated with Dexamethasone co-treated with INS protein] inhibits the reaction [TGFB1 protein results in increased phosphorylation of RELA protein] (PMID 26806094)
- [1-Methyl-3-isobutylxanthine co-treated with Dexamethasone co-treated with INS protein] results in increased expression of LEP mRNA (PMID 26200599)
- [1-Methyl-3-isobutylxanthine co-treated with Dexamethasone co-treated with INS protein] results in increased expression of SLC2A4 mRNA (PMID 26200599)
- [1-Methyl-3-isobutylxanthine co-treated with Dexamethasone co-treated with INS protein] results in increased expression of SREBF1 mRNA (PMID 26200599)
- [1-Methyl-3-isobutylxanthine co-treated with INS protein co-treated with Dexamethasone] results in increased expression of LPL protein (PMID 28437481)
- [1-Methyl-3-isobutylxanthine co-treated with INS protein co-treated with Dexamethasone] results in increased expression of PLIN1 protein (PMID 28437481)
- [Ascorbic Acid co-treated with beta-glycerophosphoric acid co-treated with Dexamethasone co-treated with INS protein] results in increased expression of NR1H3 mRNA (PMID 25932594)
- [Ascorbic Acid co-treated with beta-glycerophosphoric acid co-treated with Dexamethasone co-treated with INS protein] results in increased expression of PLIN1 mRNA (PMID 25932594)
- [Ascorbic Acid co-treated with beta-glycerophosphoric acid co-treated with Dexamethasone co-treated with INS protein] results in increased expression of PPARG mRNA (PMID 25932594)
- [Ascorbic Acid co-treated with beta-glycerophosphoric acid co-treated with Dexamethasone co-treated with INS protein] results in increased expression of SP7 mRNA (PMID 25932594)
- [Ascorbic Acid co-treated with beta-glycerophosphoric acid co-treated with Dexamethasone co-treated with INS protein] results in increased expression of SREBF1 mRNA (PMID 25932594)
- [avobenzone co-treated with Dexamethasone co-treated with 1-Methyl-3-isobutylxanthine co-treated with INS protein] results in increased expression of PPARA mRNA (PMID 31016361)
- avobenzone promotes the reaction [[Dexamethasone co-treated with 1-Methyl-3-isobutylxanthine co-treated with INS protein] results in decreased expression of TNFRSF11B mRNA] (PMID 31016361)
- avobenzone promotes the reaction [[Dexamethasone co-treated with 1-Methyl-3-isobutylxanthine co-treated with INS protein] results in decreased secretion of TNFRSF11B protein] (PMID 31016361)
- avobenzone promotes the reaction [[Dexamethasone co-treated with 1-Methyl-3-isobutylxanthine co-treated with INS protein] results in increased expression of PPARG mRNA] (PMID 31016361)
- Bexarotene inhibits the reaction [[Ascorbic Acid co-treated with beta-glycerophosphoric acid co-treated with Dexamethasone co-treated with INS protein] results in increased expression of SP7 mRNA] (PMID 25932594)
- Bexarotene promotes the reaction [[Ascorbic Acid co-treated with beta-glycerophosphoric acid co-treated with Dexamethasone co-treated with INS protein] results in increased expression of NR1H3 mRNA] (PMID 25932594)
- Bexarotene promotes the reaction [[Ascorbic Acid co-treated with beta-glycerophosphoric acid co-treated with Dexamethasone co-treated with INS protein] results in increased expression of SREBF1 mRNA] (PMID 25932594)
- Bismuth affects the susceptibility to [INS protein co-treated with Dexamethasone co-treated with Indomethacin co-treated with 1-Methyl-3-isobutylxanthine] (PMID 34560244)
- [Bismuth affects the susceptibility to [INS protein co-treated with Dexamethasone co-treated with Indomethacin co-treated with 1-Methyl-3-isobutylxanthine]] which results in decreased expression of PPARG mRNA (PMID 34560244)
- bisphenol AF inhibits the reaction [[INS protein co-treated with 1-Methyl-3-isobutylxanthine co-treated with Dexamethasone co-treated with Rosiglitazone] results in decreased expression of IRF1 mRNA] (PMID 31596606)
- bisphenol AF inhibits the reaction [[INS protein co-treated with 1-Methyl-3-isobutylxanthine co-treated with Dexamethasone co-treated with Rosiglitazone] results in decreased expression of ISG15 mRNA] (PMID 31596606)
- bisphenol AF inhibits the reaction [[INS protein co-treated with 1-Methyl-3-isobutylxanthine co-treated with Dexamethasone co-treated with Rosiglitazone] results in decreased expression of STAT1 mRNA] (PMID 31596606)
- bisphenol AF inhibits the reaction [[INS protein co-treated with 1-Methyl-3-isobutylxanthine co-treated with Dexamethasone co-treated with Rosiglitazone] results in decreased expression of STAT1 protein] (PMID 31596606)
- bisphenol AF inhibits the reaction [[INS protein co-treated with 1-Methyl-3-isobutylxanthine co-treated with Dexamethasone co-treated with Rosiglitazone] results in decreased expression of TNF mRNA] (PMID 31596606)
- bisphenol AF inhibits the reaction [[INS protein co-treated with 1-Methyl-3-isobutylxanthine co-treated with Dexamethasone co-treated with Rosiglitazone] results in increased expression of LEP mRNA] (PMID 31596606)
- bisphenol A promotes the reaction [[Dexamethasone co-treated with 1-Methyl-3-isobutylxanthine co-treated with INS protein] results in decreased secretion of TNFRSF11B protein] (PMID 31016361)
- [bisphenol F co-treated with Dexamethasone co-treated with 1-Methyl-3-isobutylxanthine co-treated with INS protein] results in increased expression of LPL mRNA (PMID 33865937)
- [bisphenol F co-treated with Dexamethasone co-treated with 1-Methyl-3-isobutylxanthine co-treated with INS protein] results in increased expression of LPL protein (PMID 33865937)
- [bisphenol F co-treated with Dexamethasone co-treated with 1-Methyl-3-isobutylxanthine co-treated with INS protein] results in increased expression of PPARG mRNA (PMID 33865937)
- [bisphenol F co-treated with Dexamethasone co-treated with 1-Methyl-3-isobutylxanthine co-treated with INS protein] results in increased expression of PPARG protein (PMID 33865937)
- [bisphenol S co-treated with Dexamethasone co-treated with 1-Methyl-3-isobutylxanthine co-treated with INS protein] affects the expression of PPARG protein (PMID 33865937)
- [bisphenol S co-treated with Dexamethasone co-treated with 1-Methyl-3-isobutylxanthine co-treated with INS protein] results in decreased expression of LPL protein (PMID 33865937)
- [bisphenol S co-treated with Dexamethasone co-treated with 1-Methyl-3-isobutylxanthine co-treated with INS protein] results in increased expression of LPL mRNA (PMID 33865937)
- [bisphenol S co-treated with Dexamethasone co-treated with 1-Methyl-3-isobutylxanthine co-treated with INS protein] results in increased expression of PPARG mRNA (PMID 33865937)
- butylbenzyl phthalate promotes the reaction [[Dexamethasone co-treated with 1-Methyl-3-isobutylxanthine co-treated with INS protein] results in decreased secretion of TNFRSF11B protein] (PMID 31016361)
- butylparaben promotes the reaction [[Dexamethasone co-treated with 1-Methyl-3-isobutylxanthine co-treated with INS protein] results in decreased secretion of TNFRSF11B protein] (PMID 31016361)
- [Dexamethasone co-treated with 1-Methyl-3-isobutylxanthine co-treated with INS protein] results in decreased expression of TNFRSF11B mRNA (PMID 31016361)
- [Dexamethasone co-treated with 1-Methyl-3-isobutylxanthine co-treated with INS protein] results in decreased secretion of TNFRSF11B protein (PMID 31016361)
- [Dexamethasone co-treated with 1-Methyl-3-isobutylxanthine co-treated with INS protein] results in increased expression of PPARG mRNA (PMID 31016361, 34864131)
- [Dexamethasone co-treated with INS protein co-treated with Pioglitazone] results in increased expression of PPARG protein (PMID 17290005)
- [Dexamethasone co-treated with INS protein co-treated with Ro 41-5253] results in increased expression of PPARG protein (PMID 17290005)
- Dexamethasone inhibits the reaction [Glucose results in increased secretion of INS protein] (PMID 25851902)
- Dexamethasone inhibits the reaction [INS protein results in increased uptake of Glucose] (PMID 18328801)
- [Dichlorodiphenyl Dichloroethylene co-treated with [1-Methyl-3-isobutylxanthine co-treated with Dexamethasone co-treated with INS protein]] results in increased expression of PPARG mRNA (PMID 26200599)
- Dichlorodiphenyl Dichloroethylene promotes the reaction [[1-Methyl-3-isobutylxanthine co-treated with Dexamethasone co-treated with INS protein] results in increased expression of LEP mRNA] (PMID 26200599)
- Dichlorodiphenyl Dichloroethylene promotes the reaction [[1-Methyl-3-isobutylxanthine co-treated with Dexamethasone co-treated with INS protein] results in increased expression of SLC2A4 mRNA] (PMID 26200599)
- Dichlorodiphenyl Dichloroethylene promotes the reaction [[1-Methyl-3-isobutylxanthine co-treated with Dexamethasone co-treated with INS protein] results in increased expression of SREBF1 mRNA] (PMID 26200599)
- Diethylhexyl Phthalate promotes the reaction [[Dexamethasone co-treated with 1-Methyl-3-isobutylxanthine co-treated with INS protein] results in decreased secretion of TNFRSF11B protein] (PMID 31016361)
- Diethylhexyl Phthalate promotes the reaction [[Dexamethasone co-treated with 1-Methyl-3-isobutylxanthine co-treated with INS protein] results in increased expression of PPARG mRNA] (PMID 34864131)
- [Indomethacin co-treated with Dexamethasone co-treated with INS protein] results in increased expression of PPARG mRNA (PMID 20206132)
- [Indomethacin co-treated with Dexamethasone co-treated with INS protein] results in increased expression of PPARG protein (PMID 20206132)
- [INS protein co-treated with 1-Methyl-3-isobutylxanthine co-treated with Dexamethasone co-treated with Rosiglitazone co-treated with bisphenol AF] results in increased expression of PPARGC1A mRNA (PMID 31596606)
- [INS protein co-treated with 1-Methyl-3-isobutylxanthine co-treated with Dexamethasone co-treated with Rosiglitazone co-treated with bisphenol AF] results in increased expression of PPARG mRNA (PMID 31596606)
- [INS protein co-treated with 1-Methyl-3-isobutylxanthine co-treated with Dexamethasone co-treated with Rosiglitazone co-treated with bisphenol AF] results in increased expression of SLC2A4 mRNA (PMID 31596606)
- [INS protein co-treated with 1-Methyl-3-isobutylxanthine co-treated with Dexamethasone co-treated with Rosiglitazone co-treated with bisphenol AF] results in increased expression of STAT1 mRNA (PMID 31596606)
- [INS protein co-treated with 1-Methyl-3-isobutylxanthine co-treated with Dexamethasone co-treated with Rosiglitazone co-treated with bisphenol AF] results in increased expression of UCP1 mRNA (PMID 31596606)
- [INS protein co-treated with 1-Methyl-3-isobutylxanthine co-treated with Dexamethasone co-treated with Rosiglitazone] results in decreased expression of IRF1 mRNA (PMID 31596606)
- [INS protein co-treated with 1-Methyl-3-isobutylxanthine co-treated with Dexamethasone co-treated with Rosiglitazone] results in decreased expression of ISG15 mRNA (PMID 31596606)
- [INS protein co-treated with 1-Methyl-3-isobutylxanthine co-treated with Dexamethasone co-treated with Rosiglitazone] results in decreased expression of STAT1 mRNA (PMID 31596606)
- [INS protein co-treated with 1-Methyl-3-isobutylxanthine co-treated with Dexamethasone co-treated with Rosiglitazone] results in decreased expression of STAT1 protein (PMID 31596606)
- [INS protein co-treated with 1-Methyl-3-isobutylxanthine co-treated with Dexamethasone co-treated with Rosiglitazone] results in decreased expression of TNF mRNA (PMID 31596606)
- [INS protein co-treated with 1-Methyl-3-isobutylxanthine co-treated with Dexamethasone co-treated with Rosiglitazone] results in increased expression of LEP mRNA (PMID 31596606)
- [INS protein co-treated with 1-Methyl-3-isobutylxanthine co-treated with Dexamethasone co-treated with Rosiglitazone] results in increased expression of PPARGC1A mRNA (PMID 31596606)
- [INS protein co-treated with 1-Methyl-3-isobutylxanthine co-treated with Dexamethasone co-treated with Rosiglitazone] results in increased expression of PPARG mRNA (PMID 31596606)
- [INS protein co-treated with 1-Methyl-3-isobutylxanthine co-treated with Dexamethasone co-treated with Rosiglitazone] results in increased expression of PPARG protein (PMID 31596606)
- [INS protein co-treated with 1-Methyl-3-isobutylxanthine co-treated with Dexamethasone co-treated with Rosiglitazone] results in increased expression of SLC2A4 mRNA (PMID 31596606)
- [INS protein co-treated with 1-Methyl-3-isobutylxanthine co-treated with Dexamethasone co-treated with Rosiglitazone] results in increased expression of STAT1 protein (PMID 31596606)
- [INS protein co-treated with 1-Methyl-3-isobutylxanthine co-treated with Dexamethasone co-treated with Rosiglitazone] results in increased expression of UCP1 mRNA (PMID 31596606)
- [INS protein co-treated with Dexamethasone co-treated with 1-Methyl-3-isobutylxanthine co-treated with Indomethacin co-treated with bisphenol A] affects the expression of LMAN2 mRNA (PMID 28628672)
- [INS protein co-treated with Dexamethasone co-treated with 1-Methyl-3-isobutylxanthine co-treated with Indomethacin co-treated with bisphenol A] affects the expression of ZBTB16 mRNA (PMID 28628672)
- [INS protein co-treated with Dexamethasone co-treated with 1-Methyl-3-isobutylxanthine co-treated with Indomethacin co-treated with bisphenol A] affects the expression of ZMYM6 mRNA (PMID 28628672)
- [INS protein co-treated with Dexamethasone co-treated with 1-Methyl-3-isobutylxanthine co-treated with Indomethacin co-treated with bisphenol A] results in decreased expression of INVS mRNA (PMID 28628672)
- [INS protein co-treated with Dexamethasone co-treated with 1-Methyl-3-isobutylxanthine co-treated with Indomethacin co-treated with bisphenol A] results in decreased expression of ITGA3 mRNA (PMID 28628672)
- [INS protein co-treated with Dexamethasone co-treated with 1-Methyl-3-isobutylxanthine co-treated with Indomethacin co-treated with bisphenol A] results in decreased expression of ITGA5 mRNA (PMID 28628672)
- [INS protein co-treated with Dexamethasone co-treated with 1-Methyl-3-isobutylxanthine co-treated with Indomethacin co-treated with bisphenol A] results in decreased expression of ITPRIP mRNA (PMID 28628672)
- [INS protein co-treated with Dexamethasone co-treated with 1-Methyl-3-isobutylxanthine co-treated with Indomethacin co-treated with bisphenol A] results in decreased expression of JMJD7-PLA2G4B mRNA (PMID 28628672)
- [INS protein co-treated with Dexamethasone co-treated with 1-Methyl-3-isobutylxanthine co-treated with Indomethacin co-treated with bisphenol A] results in decreased expression of JUP mRNA (PMID 28628672)
- [INS protein co-treated with Dexamethasone co-treated with 1-Methyl-3-isobutylxanthine co-treated with Indomethacin co-treated with bisphenol A] results in decreased expression of KIF2C mRNA (PMID 28628672)
- [INS protein co-treated with Dexamethasone co-treated with 1-Methyl-3-isobutylxanthine co-treated with Indomethacin co-treated with bisphenol A] results in decreased expression of KIF4A mRNA (PMID 28628672)
- [INS protein co-treated with Dexamethasone co-treated with 1-Methyl-3-isobutylxanthine co-treated with Indomethacin co-treated with bisphenol A] results in decreased expression of KITLG mRNA (PMID 28628672)
- [INS protein co-treated with Dexamethasone co-treated with 1-Methyl-3-isobutylxanthine co-treated with Indomethacin co-treated with bisphenol A] results in decreased expression of KLC2 mRNA (PMID 28628672)
- [INS protein co-treated with Dexamethasone co-treated with 1-Methyl-3-isobutylxanthine co-treated with Indomethacin co-treated with bisphenol A] results in decreased expression of KMO mRNA (PMID 28628672)
- [INS protein co-treated with Dexamethasone co-treated with 1-Methyl-3-isobutylxanthine co-treated with Indomethacin co-treated with bisphenol A] results in decreased expression of KNL1 mRNA (PMID 28628672)
- [INS protein co-treated with Dexamethasone co-treated with 1-Methyl-3-isobutylxanthine co-treated with Indomethacin co-treated with bisphenol A] results in decreased expression of KRT18 mRNA (PMID 28628672)
- [INS protein co-treated with Dexamethasone co-treated with 1-Methyl-3-isobutylxanthine co-treated with Indomethacin co-treated with bisphenol A] results in decreased expression of KRT18P65 mRNA (PMID 28628672)
- [INS protein co-treated with Dexamethasone co-treated with 1-Methyl-3-isobutylxanthine co-treated with Indomethacin co-treated with bisphenol A] results in decreased expression of KRT31 mRNA (PMID 28628672)
- [INS protein co-treated with Dexamethasone co-treated with 1-Methyl-3-isobutylxanthine co-treated with Indomethacin co-treated with bisphenol A] results in decreased expression of KRT34 mRNA (PMID 28628672)
- [INS protein co-treated with Dexamethasone co-treated with 1-Methyl-3-isobutylxanthine co-treated with Indomethacin co-treated with bisphenol A] results in decreased expression of LAMA1 mRNA (PMID 28628672)
- [INS protein co-treated with Dexamethasone co-treated with 1-Methyl-3-isobutylxanthine co-treated with Indomethacin co-treated with bisphenol A] results in decreased expression of LGALS7 mRNA (PMID 28628672)
